XRCC2 (X-ray repair complementing defective repair in Chinese hamster cells 2)
Signalling relations curated in SPIKE. Organism: Homo sapiens.

- Member of: BCDX2 (complex); Recombinase (complex)
- Upstream: ATM regulates (effect not stated) XRCC2 by phosphorylation [Matsuoka 2007, PMID 17525332]
- Interacts with: RAD51D (Y2H) [PMID 10749867]